Complex: ATP1A3-ATP1B2-RS1-SARM1 complex
Species: Homo sapiens
Database: CORUM
Description: The retinoschisin is anchored to the surface of photoreceptor and bipolar cells through its interaction with a multi-protein complex containing the Na/K ATPase (alpha3-, beta2-subunits) and SARM1. Thiscomplex may be part of a novel signaling pathway important for the structure and function of the photoreceptor-bipolar synapse and normal interaction of these cells with the extracellular matrix.
Functions: retina homeostasis; visual perception; photoreceptor cell maintenance; photoreceptor inner segment membrane
Cell line: Retinal membranes
Purification: coimmunoprecipitation
Reference: PMID 17804407

Subunits (4):
- RS1 (retinoschisin 1): Retinoschisin; 2 copies
- SARM1 (sterile alpha and TIR motif containing 1): NAD(+) hydrolase SARM1
- ATP1A3 (ATPase Na+/K+ transporting subunit alpha 3): Sodium/potassium-transporting ATPase subunit alpha-3
- ATP1B2 (ATPase Na+/K+ transporting subunit beta 2): Sodium/potassium-transporting ATPase subunit beta-2
